Pathway figure: Winer et al
Paper: Anatomy of a crime: how IL7R and NRAS join forces to drive T-cell acute lymphoblastic leukemia. João T. Barata, et al. Haematologica. 2024 Jun 01;109(6). PMC11141639, F1
Possible Homo sapiens genes, matched automatically to the figure's text: JAK1, MYC, PLK1

Caption: Winer et al. demonstrate that gain-of-function (i.e., activating) mutations in IL7R and NRAS cooperate to drive T-cell acute lymphoblastic leukemia (T-ALL) in mice mainly due to the ability to activate MYC, in particular via NRAS-dependent up-regulation of MYC protein levels. NRAS likely promotes MYC protein stabilization by at least two mechanisms: directly, by phosphorylation of MYC, and indirectly, via transcriptional activation of PLK-1, whose increased expression prevents MYC proteasomal degradation. Bcl-2 is also up-regulated (essentially due to IL7R-mediated signaling), although its exact role in the cooperative oncogenic effects of IL7R and NRAS is unclear. The use of a chemical inhibitor of PLK-1 (volasertib) or of a drug that down-regulates MYC (and IL7R) transcription (JQ-1) diminishes leukemia burden in vivo. Pre-clinical studies evaluating the value of these drugs against human T-ALL with IL7R and RAS signaling pathway mutations are warranted. Final version by somersault18:24
